Isopentenyl diphosphate biosynthesis via DXP pathway in Shewanella baltica (strain OS185)

Class: Isoprenoid biosynthesis

Sub-pathway: isopentenyl diphosphate from 1-deoxy-D-xylulose 5-phosphate
Step 3 of 6: 4-diphosphocytidyl-2-C-methyl-D-erythritol kinase, gene ispE (Shew185_3617), UniProt A6WSF3, EC 2.7.1.148
  4-CDP-2-C-methyl-D-erythritol + ATP = 4-CDP-2-C-methyl-D-erythritol 2-phosphate + ADP + H(+) [RHEA:18437]
  Evidence for the pathway: by sequence model
Step 4 of 6: 2-C-methyl-D-erythritol 2,4-cyclodiphosphate synthase, gene ispF (Shew185_3133), UniProt A6WR25, EC 4.6.1.12
  4-CDP-2-C-methyl-D-erythritol 2-phosphate = 2-C-methyl-D-erythritol 2,4-cyclic diphosphate + CMP [RHEA:23864]
  Cofactors: a divalent metal cation
  Evidence for the pathway: by sequence model
Step 5 of 6: 4-hydroxy-3-methylbut-2-en-1-yl diphosphate synthase (flavodoxin), gene ispG (Shew185_3005), UniProt A6WQP7, EC 1.17.7.3
  (2E)-4-hydroxy-3-methylbut-2-enyl diphosphate + oxidized [flavodoxin] + H2O + 2 H(+) = 2-C-methyl-D-erythritol 2,4-cyclic diphosphate + reduced [flavodoxin] [RHEA:43604]
  Cofactors: [4Fe-4S] cluster
  Evidence for the pathway: by sequence model
